Cellular response to oxidative stress enabled by reep1 Drer
Organism: Danio rerio
Type: Gene Ontology causal activity model

Activities:
1. activity of reep1 [PMID 36834939]
   is causally upstream of or within cellular response to oxidative stress [PMID 36834939]
2. activity of reep1 [PMID 36834939]
   is causally upstream of or within cellular respiration [PMID 36834939]
3. activity of reep1 [PMID 36834939]
   is causally upstream of or within musculoskeletal movement [PMID 36834939]
4. activity of reep1 [PMID 36834939]
   is causally upstream of or within thigmotaxis [PMID 36834939]
5. activity of reep1 [PMID 36834939]
   is causally upstream of or within swimming behavior [PMID 36834939]
6. activity of reep1 [PMID 36834939]
   is causally upstream of or within regulation of motor neuron axon guidance [PMID 36834939]

Gene products: reep1